Organism: Homo sapiens
Category: Metabolite Pathway / Physiological

Summary:
Beta cells are found in pancreatic islet cells and their main function is to release insulin. Insulin counteracts glucagon and functions to maintain glucose homeostasis when glucose levels are high. Insulin is contained in granules in the cell as a reserve ready to be released, which is dependent on extracellular glucose levels, and intracellular calcium levels and/or various proteins that activate the vesicle-associated membrane protein on the insulin granules' membranes. In the process of insulin secretion, glucose must first undergo glycolysis to increase ATP in the cell. The inside of the beta cell then becomes electrically positive due to the closure of potassium channels that were inhibited by ATP. From this closure, the potassium is no longer being shuttled out of the cell, thus depolarizing the cell due to the extra intracellular potassium. The resulting action potential from the increased membrane potential causes the voltage gate calcium channels to open, creating an influx of calcium into the cell. This triggers the vesicle-associated membrane protein on the outside of the insulin granule to tether, dock, and fuse with the beta cell membrane. Insulin is then exocytosed from the cell. However, the vesicle-associated membrane protein can be activated by other means in addition to calcium. Acetylcholine can bind to muscarinic acetylcholine receptors on the cell membrane and trigger a G protein cascade. This eventually leads to the activation of inositol trisphosphate to cause calcium release from the rough endoplasmic reticulum so that it can activate the calcium/calmodulin-dependent protein kinase to trigger the vesicle-associated membrane protein. The G protein cascade can also lead to the activation of diacylglycerol and subsequently protein kinase C to lead to the same outcome. Glucagon-like peptide can also trigger a similar G protein cascade when it binds to glucagon-like peptide receptors on the cell membrane of the beta cell. This process involves cAMP and a few other proteins in order to lead to the same eventual outcome of triggering the vesicle-associated membrane protein and the exocytosis of insulin from the beta cell.

Steps:
1. Transport: Potassium [Cytoplasm] => Potassium [Extracellular Space]; transporter: ATP-binding cassette sub-family C member 8 (ABCC8)
2. Transport: D-Glucose [Extracellular Space] => D-Glucose [Cytoplasm]; transporter: Solute carrier family 2, facilitated glucose transporter member 2 (SLC2A2)
3. Transport: Calcium [Cytoplasm] => Calcium [Endoplasmic Reticulum]
4. Transport: Calcium [Extracellular Space] => Calcium [Cytoplasm]; transporter: L type Calcium channel (CACNA2D2, CACNB1, CACNA1A)
5. Transport: Insulin [Cytoplasm] => Insulin [Extracellular Space]
6. Gαq (Homo sapiens)_Guanosine diphosphate_Gβγ (Homo sapiens)_Muscarinic acetylcholine receptor M3 (Homo sapiens) (GNB1, GNG2, CHRM3, GNAQ) => Gβγ (GNB1, GNG2) + Muscarinic acetylcholine receptor M3 (CHRM3) + Guanosine triphosphate_Gαq (Homo sapiens) (GNAQ)
7. Glucagon-like peptide 1 receptor (Homo sapiens)_Guanosine triphosphate_Gαq (Homo sapiens)_Gβγ (Homo sapiens) (GNB1, GNG2, GLP1R, GNAQ) => Gβγ (GNB1, GNG2) + Glucagon-like peptide 1 receptor (GLP1R) + Guanosine triphosphate_Gαq (Homo sapiens) (GNAQ)

Regulation:
Glucagon-like peptide 1 activates (+) [Glucagon-like peptide 1 receptor:Guanosine triphosphate:Gαq:Gβγ]
[Guanosine triphosphate:Gαq] activates (+) Adenylate Cyclase 
[Guanosine triphosphate:Gαq] activates (+) 1-phosphatidylinositol 4,5-bisphosphate phosphodiesterase beta1
Protein kinase C activates (+) vesicle associated membrane protein 2
Exchange protein directly activated by cAMP 2 activates (+) Regulating synaptic membrane exocytosis protein 2 (RIMS2)
Regulating synaptic membrane exocytosis protein 2 (RIMS2) activates (+) Ras-related protein Rab-3A (RAB3A)
Ras-related protein Rab-3A (RAB3A) activates (+) vesicle associated membrane protein 2
Inhibition (-): ATP Inhibition of ABCC8; Adenosine triphosphate [Cytoplasm]; ATP-binding cassette sub-family C member 8 (ABCC8) [Cytoplasm]
Activation (+): Depolarization
cAMP activates (+) Exchange protein directly activated by cAMP 2
Diacylglycerol (DG or DAG) activates (+) Protein kinase C
Adenylate Cyclase  activates (+) cAMP
inositol 1,4,5-trisphosphate receptor type 3 activates (+) Calcium
1-phosphatidylinositol 4,5-bisphosphate phosphodiesterase beta1 activates (+) IP3
Calcium activates (+) Calcium/calmodulin-dependent protein kinase type II subunit alpha
Calcium activates (+) vesicle associated membrane protein 2
vesicle associated membrane protein 2 activates (+) Insulin
IP3 activates (+) inositol 1,4,5-trisphosphate receptor type 3
Calcium/calmodulin-dependent protein kinase type II subunit alpha activates (+) vesicle associated membrane protein 2
1-phosphatidylinositol 4,5-bisphosphate phosphodiesterase beta1 activates (+) Diacylglycerol (DG or DAG)
Acetylcholine  activates (+) [Gαq:Guanosine diphosphate:Gβγ:Muscarinic acetylcholine receptor M3]

Linked pathways:
Glycolysis (SMP0000040) via Adenosine triphosphate, D-Glucose; Depolarization; ATP Inhibition of ABCC8

Proteins:
Gβ (GNB1, P62873); Adenylate cyclase type 10 (ADCY10, Q96PN6); Glucagon-like peptide 1 receptor (GLP1R, P43220); ATP-binding cassette sub-family C member 8 (ABCC8, Q09428); Ras-related protein Rab-3A (RAB3A, P20336); Protein kinase C alpha type (PRKCA, P17252); Solute carrier family 2, facilitated glucose transporter member 2 (SLC2A2, P11168); Calcium/calmodulin-dependent protein kinase kinase 1 (CAMKK1, Q8N5S9); Regulating synaptic membrane exocytosis protein 2 (RIMS2, Q9UQ26); Gγ (GNG2, P59768); Muscarinic acetylcholine receptor M3 (CHRM3, P20309); Vesicle-associated membrane protein 2 (VAMP2, P63027); Voltage-dependent calcium channel subunit alpha-2/delta-2 (CACNA2D2, Q9NY47); Voltage-dependent P/Q-type calcium channel subunit alpha-1A (CACNA1A, O00555); Guanine nucleotide-binding protein G(q) subunit alpha (GNAQ, P50148); 1-phosphatidylinositol 4,5-bisphosphate phosphodiesterase beta-1 (PLCB1, Q9NQ66); Inositol 1,4,5-trisphosphate receptor type 3 (ITPR3, Q14573); Voltage-dependent L-type calcium channel subunit beta-1 (CACNB1, Q02641); Rap guanine nucleotide exchange factor 4 (RAPGEF4, Q8WZA2)

Metabolites:
Acetylcholine; Adenosine triphosphate; Calcium; D-Glucose; Diacylglycerol (DG or DAG); Glucagon-like peptide 1; Guanosine diphosphate; Guanosine triphosphate; IP3; Insulin; Potassium; cAMP

References:
PMID 20551594, PMID 21106385, PMID 24843404, PMID 16513675, PMID 3399500, PMID 14702039, PMID 16641997

Pathway: Pancreas Function - Beta Cell (SMP0121018, PW122285)